Curated chemical-gene interactions, Comparative Toxicogenomics Database (part 2 of 2)
Organism: Mus musculus

- NGF results in increased susceptibility to the compound (PMID 12815188)
- PIK3R1 gene mutant form inhibits the reaction [NGF protein results in increased susceptibility to the compound] (PMID 17324588)
- Staurosporine inhibits the reaction [NGF results in increased susceptibility to the compound] (PMID 12815188)
- Wortmannin inhibits the reaction [NGF results in increased susceptibility to the compound] (PMID 12815188)
- the compound inhibits the reaction [[Lipopolysaccharides results in increased abundance of Nitric Oxide] which results in increased expression of NOS2 protein] (PMID 14530214)
- the compound inhibits the reaction [Lipopolysaccharides results in increased expression of NOS2 mRNA] (PMID 14530214)
- the compound inhibits the reaction [Lipopolysaccharides results in increased expression of NOS2 protein] (PMID 14530214)
- NOX3 mutant form inhibits the reaction [the compound results in increased abundance of Reactive Oxygen Species] (PMID 20712533)
- the compound inhibits the reaction [Benzo(a)pyrene results in decreased activity of NQO1 protein] (PMID 19449198)
- the compound inhibits the reaction [Benzo(a)pyrene results in decreased expression of OGDH] (PMID 18023135)
- P2RY2 protein affects the susceptibility to the compound (PMID 18343036)
- the compound inhibits the reaction [Benzo(a)pyrene results in increased expression of POR protein] (PMID 19449198)
- PRKCZ protein alternative form results in increased susceptibility to the compound (PMID 27899695)
- PROK2 protein results in increased susceptibility to the compound (PMID 17107623)
- PROKR1 protein affects the reaction [the compound results in increased abundance of Calcium] (PMID 16793879)
- PROKR1 protein results in increased susceptibility to the compound (PMID 16793879)
- PTGIR results in increased susceptibility to the compound (PMID 15985616)
- the compound inhibits the reaction [Lipopolysaccharides results in increased expression of PTGS2 mRNA] (PMID 14530214)
- the compound inhibits the reaction [Lipopolysaccharides results in increased expression of PTGS2 protein] (PMID 14530214)
- the compound inhibits the reaction [[Lipopolysaccharides results in increased expression of PTGS2 protein] which results in increased abundance of Dinoprostone] (PMID 14530214)
- the compound inhibits the reaction [Tetradecanoylphorbol Acetate results in increased expression of PTGS2 protein] (PMID 14530214)
- the compound inhibits the reaction [[Tetradecanoylphorbol Acetate results in increased expression of PTGS2 protein] which results in increased abundance of Dinoprostone] (PMID 14530214)
- the compound promotes the reaction [Tetradecanoylphorbol Acetate results in increased expression of PTGS2 mRNA] (PMID 20660715)
- the compound promotes the reaction [Tetradecanoylphorbol Acetate results in increased expression of PTGS2 protein] (PMID 20660715)
- RTKI cpd inhibits the reaction [TRPV1 gene mutant form promotes the reaction [[Tetradecanoylphorbol Acetate co-treated with the compound] results in increased expression of PTGS2 protein]] (PMID 20660715)
- SRC mutant form inhibits the reaction [the compound promotes the reaction [Tetradecanoylphorbol Acetate results in increased expression of PTGS2 mRNA]] (PMID 20660715)
- [Tetradecanoylphorbol Acetate co-treated with the compound] results in increased expression of PTGS2 protein (PMID 20660715)
- TRPV1 gene mutant form promotes the reaction [[Tetradecanoylphorbol Acetate co-treated with the compound] results in increased expression of PTGS2 protein] (PMID 20660715)
- U 0126 inhibits the reaction [TRPV1 gene mutant form promotes the reaction [[Tetradecanoylphorbol Acetate co-treated with the compound] results in increased expression of PTGS2 protein]] (PMID 20660715)
- RARRES2 inhibits the reaction [the compound results in increased activity of TRPV1 protein] (PMID 20383154)
- [BRL 37344 co-treated with the compound] results in increased expression of RYR1 protein (PMID 39800145)
- [BRL 37344 co-treated with the compound] results in increased expression of RYR2 protein (PMID 39800145)
- SCN10A protein affects the reaction [the compound results in increased secretion of TAC1 protein alternative form] (PMID 18845912)
- SCN10A results in increased susceptibility to the compound (PMID 12351708)
- SLC12A2 affects the susceptibility to the compound (PMID 15135928)
- phenyl-N-tert-butylnitrone inhibits the reaction [the compound results in decreased activity of SOD2 protein] (PMID 19129394)
- phenyl-N-tert-butylnitrone inhibits the reaction [the compound results in increased expression of SOD2 protein modified form] (PMID 19129394)
- SOD2 results in decreased susceptibility to the compound (PMID 19129394)
- tempol inhibits the reaction [the compound results in decreased activity of SOD2 protein] (PMID 19129394)
- tempol inhibits the reaction [the compound results in increased expression of SOD2 protein modified form] (PMID 19129394)
- the compound results in increased phosphorylation of and results in increased activity of STAT1 protein (PMID 20712533)
- SYN2 results in increased susceptibility to the compound (PMID 18701217)
- SYNGAP1 affects the susceptibility to the compound (PMID 21525372)
- the compound inhibits the reaction [sodium arsenite results in increased secretion of TAC1 protein] (PMID 17056641)
- TAC1 protein affects the reaction [TRPV1 protein results in increased susceptibility to the compound] (PMID 18203709)
- TACR1 results in increased susceptibility to the compound (PMID 10360863, 11166975)
- the compound inhibits the reaction [lipopolysaccharide, E coli O55-B5 results in increased expression of TNF protein] (PMID 19878665)
- TNF protein affects the susceptibility to the compound (PMID 18463260)
- TRPV1 gene mutant form inhibits the reaction [the compound inhibits the reaction [lipopolysaccharide, E coli O55-B5 results in increased expression of TNF protein]] (PMID 19878665)
- capsazepine inhibits the reaction [the compound results in increased expression of TNFRSF1A protein] (PMID 19531269)
- phenyl-N-tert-butylnitrone inhibits the reaction [the compound results in increased expression of TNFRSF1A protein] (PMID 19531269)
- TRPV1 gene mutant form inhibits the reaction [the compound results in increased expression of TNFRSF1A protein] (PMID 19531269)
- 5S,12R,18R-trihydroxy-6Z,8E,10E,14Z,16E-eicosapentaenoic acid inhibits the reaction [the compound results in increased activity of TRPV1 protein] (PMID 20383154)
- [BRL 37344 co-treated with the compound] results in increased expression of TRPV1 protein (PMID 39800145)
- the compound binds to and results in increased activity of TRPV1 protein (PMID 17825279)
- capsazepine inhibits the reaction [the compound results in increased activity of TRPV1 protein] (PMID 12196566, 21908651)
- Linolenic Acids inhibits the reaction [the compound results in increased activity of TRPV1 protein] (PMID 17038422)
- [N-(4-tert-butylphenyl)-4-(3-chloropyridin-2-yl)tetrahydropyrazine-1(2H)-carboxamide co-treated with the compound] results in increased expression of TRPV1 protein (PMID 39800145)
- TRPV1 gene mutant form inhibits the reaction [the compound results in increased abundance of Reactive Oxygen Species] (PMID 19531269)
- TRPV1 mutant form inhibits the reaction [the compound results in increased abundance of Reactive Oxygen Species] (PMID 20712533)
- TRPV1 protein affects the reaction [the compound results in increased abundance of Calcium] (PMID 18249134)
- TRPV1 protein affects the reaction [the compound results in increased transport of Calcium] (PMID 17881535)
- TRPV1 protein affects the susceptibility to the compound (PMID 15331673, 17627983)
- TRPV1 protein results in increased susceptibility to the compound (PMID 18203709)
- TRPV1 results in decreased susceptibility to [the compound co-treated with Tetradecanoylphorbol Acetate] (PMID 20660715)
- TRPV1 results in increased susceptibility to the compound (PMID 17347480, 19878665, 20712533)
- [BRL 37344 co-treated with the compound] results in increased expression of UCP2 protein (PMID 39800145)
- [BRL 37344 co-treated with the compound] results in increased expression of UCP3 protein (PMID 39800145)

Effects on cell and tissue processes:
- the compound results in decreased adipose tissue development, in 3T3-L1 Cells (PMID 17295509, 17347480)
- the compound results in increased apoptotic DNA fragmentation, in Myeloid Cells, Cell Line (PMID 8891335)
- the compound results in increased apoptotic process, in 3T3-L1 Cells (PMID 17295509)
- the compound results in increased apoptotic process, in Brain, Cell Line, Tumor (PMID 20069556)
- the compound results in increased apoptotic process, in Myeloid Cells, Cell Line (PMID 8891335)
- the compound affects ATP metabolic process, in Myoblasts, Cell Line, Transformed (PMID 39800145)
- the compound affects ATP metabolic process, in Muscle, Skeletal, Intracellular Space (PMID 39800145)
- [the compound affects ATP metabolic process] which results in increased abundance of Adenosine Triphosphate, in Myoblasts, Cell Line, Transformed (PMID 39800145)
- [the compound affects ATP metabolic process] which results in increased abundance of Adenosine Triphosphate, in Muscle, Skeletal, Intracellular Space (PMID 39800145)
- AM 251 inhibits the reaction [delta-8-tetrahydrocannabinol inhibits the reaction [[Silver Nitrate results in increased susceptibility to the compound] which results in increased behavioral response to chemical pain]], in Cornea (PMID 29450258)
- Cannabidiol inhibits the reaction [[Silver Nitrate results in increased susceptibility to the compound] which results in increased behavioral response to chemical pain], in Cornea (PMID 29450258)
- the compound results in increased behavioral response to chemical pain, in Foot (PMID 27899695, 31926196)
- [capsazepine results in decreased behavioral response to chemical pain] which results in decreased susceptibility to the compound, in Eye (PMID 23264033)
- CNR2 protein affects the reaction [HU 308 inhibits the reaction [[Silver Nitrate results in increased susceptibility to the compound] which results in increased behavioral response to chemical pain]], in Cornea (PMID 29450258)
- [Cobalt results in decreased behavioral response to chemical pain] which results in decreased susceptibility to the compound, in Eye (PMID 23264033)
- delta-8-tetrahydrocannabinol inhibits the reaction [[Silver Nitrate results in increased susceptibility to the compound] which results in increased behavioral response to chemical pain], in Cornea (PMID 29450258)
- HU 308 inhibits the reaction [[Silver Nitrate results in increased susceptibility to the compound] which results in increased behavioral response to chemical pain], in Cornea (PMID 29450258)
- N-(2-(4-(2-methoxyphenyl)-1-piperazinyl)ethyl)-N-(2-pyridinyl)cyclohexanecarboxamide analog inhibits the reaction [Cannabidiol inhibits the reaction [[Silver Nitrate results in increased susceptibility to the compound] which results in increased behavioral response to chemical pain]], in Cornea (PMID 29450258)
- N-(3-methoxyphenyl)-4-chlorocinnamanilide inhibits the reaction [the compound results in increased behavioral response to chemical pain], in Foot (PMID 31926196)
- PRKCZ protein alternative form promotes the reaction [the compound results in increased behavioral response to chemical pain], in Foot (PMID 27899695)
- [Silver Nitrate results in increased susceptibility to the compound] which results in increased behavioral response to chemical pain, in Cornea (PMID 29450258)
- spinasterol inhibits the reaction [the compound results in increased behavioral response to chemical pain], in Foot (PMID 31926196)
- zeta-inhibitory peptide inhibits the reaction [the compound results in increased behavioral response to chemical pain], in Foot (PMID 27899695)
- the compound affects calcium channel activity, in Ganglia, Spinal, Neurons, Cells, Cultured (PMID 28790335)
- [the compound affects calcium channel activity] which results in increased import of Calcium, in Ganglia, Spinal, Neurons, Cells, Cultured (PMID 28790335)
- the compound results in increased calcium ion import, in 3T3-L1 Cells, Intracellular Space (PMID 33689779)
- [the compound results in increased calcium ion import] which results in increased transport of Calcium, in Spinal Cord, Synaptosomes (PMID 22837009)
- spinasterol inhibits the reaction [[the compound results in increased calcium ion import] which results in increased transport of Calcium], in Spinal Cord, Synaptosomes (PMID 22837009)
- Zeranol inhibits the reaction [the compound results in increased calcium ion import], in 3T3-L1 Cells, Intracellular Space (PMID 33689779)
- the compound results in increased calcium-mediated signaling, in Arterioles, Myocytes, Smooth Muscle (PMID 21451044)
- the compound results in decreased cell population proliferation, in 3T3-L1 Cells (PMID 17295509)
- the compound affects cellular calcium ion homeostasis, in Myoblasts, Cell Line, Transformed (PMID 39800145)
- the compound affects cellular calcium ion homeostasis, in Muscle, Skeletal, Intracellular Space (PMID 39800145)
- [the compound affects cellular calcium ion homeostasis] which results in increased abundance of Calcium, in Myoblasts, Cell Line, Transformed (PMID 39800145)
- [the compound affects cellular calcium ion homeostasis] which results in increased abundance of Calcium, in Muscle, Skeletal, Intracellular Space (PMID 39800145)
- the compound results in decreased cellular metabolic process, in Myoblasts, Cell Line, Transformed (PMID 39800145)
- the compound affects chemical synaptic transmission, in Hippocampus (PMID 17651868)
- the compound results in decreased defecation rhythm, in Gastrointestinal Tract (PMID 22783044)
- mangiferin inhibits the reaction [the compound results in decreased defecation rhythm], in Gastrointestinal Tract (PMID 22783044)
- 8-phenyltheophylline inhibits the reaction [mangiferin inhibits the reaction [the compound results in increased detection of chemical stimulus involved in sensory perception of pain]] (PMID 23747933)
- the compound results in increased detection of chemical stimulus involved in sensory perception of pain (PMID 23747933)
- Glyburide inhibits the reaction [mangiferin inhibits the reaction [the compound results in increased detection of chemical stimulus involved in sensory perception of pain]] (PMID 23747933)
- mangiferin inhibits the reaction [the compound results in increased detection of chemical stimulus involved in sensory perception of pain] (PMID 23747933)
- the compound affects excitatory postsynaptic potential, in Dentate Gyrus, Neurons (PMID 17651868)
- [capsazepine co-treated with the compound] affects excitatory postsynaptic potential, in Dentate Gyrus, Neurons (PMID 17651868)
- the compound results in increased lipid droplet formation, in Myoblasts, Cell Line, Transformed (PMID 39800145)
- the compound results in increased myotube cell development, in Myoblasts, Cell Line, Transformed (PMID 39800145)
- AM 251 inhibits the reaction [delta-8-tetrahydrocannabinol inhibits the reaction [[Silver Nitrate results in increased susceptibility to the compound] which results in increased neutrophil migration]], in Cornea (PMID 29450258)
- Cannabidiol inhibits the reaction [[Silver Nitrate results in increased susceptibility to the compound] which results in increased neutrophil migration], in Cornea (PMID 29450258)
- CNR2 protein affects the reaction [HU 308 inhibits the reaction [[Silver Nitrate results in increased susceptibility to the compound] which results in increased neutrophil migration]], in Cornea (PMID 29450258)
- delta-8-tetrahydrocannabinol inhibits the reaction [[Silver Nitrate results in increased susceptibility to the compound] which results in increased neutrophil migration], in Cornea (PMID 29450258)
- HU 308 inhibits the reaction [[Silver Nitrate results in increased susceptibility to the compound] which results in increased neutrophil migration], in Cornea (PMID 29450258)
- N-(2-(4-(2-methoxyphenyl)-1-piperazinyl)ethyl)-N-(2-pyridinyl)cyclohexanecarboxamide analog inhibits the reaction [Cannabidiol inhibits the reaction [[Silver Nitrate results in increased susceptibility to the compound] which results in increased neutrophil migration]], in Cornea (PMID 29450258)
- [Silver Nitrate results in increased susceptibility to the compound] which results in increased neutrophil migration, in Cornea (PMID 29450258)
- the compound results in increased positive regulation of cytosolic calcium ion concentration, in Ganglia, Spinal, Sensory Receptor Cells, Cells, Cultured (PMID 29054683)
- the compound results in increased positive regulation of cytosolic calcium ion concentration, in Myenteric Plexus, Neurons (PMID 30116771)
- the compound results in increased positive regulation of cytosolic calcium ion concentration, in Ganglia, Spinal, Neurons, Cells, Cultured, Intracellular Space (PMID 30738091)
- TRPV1 protein affects the reaction [the compound results in increased positive regulation of cytosolic calcium ion concentration], in Ganglia, Spinal, Neurons, Cells, Cultured, Intracellular Space (PMID 30738091)
- the compound results in increased positive regulation of ERK1 and ERK2 cascade, in NIH 3T3 Cells (PMID 30672650)
- the compound results in increased positive regulation of release of sequestered calcium ion into cytosol, in Ganglia, Spinal, Neurons, Cells, Cultured (PMID 30636360)
- the compound results in increased protein ubiquitination, in Brain, Cell Line, Tumor (PMID 20069556)
- the compound inhibits the reaction [Sodium Chloride, Dietary results in increased regulation of blood pressure], in Cardiovascular System (PMID 21246380)
- the compound results in decreased regulation of mitochondrial membrane potential, in 3T3-L1 Cells (PMID 17295509)
- the compound results in decreased response to cold, in Foot (PMID 30261224)
- the compound results in decreased response to heat, in Foot (PMID 30261224)
- the compound inhibits the reaction [Sodium Chloride, Dietary results in increased response to oxidative stress], in Mesenteric Arteries (PMID 21246380)
- the compound results in increased response to oxidative stress, in Brain, Cell Line, Tumor (PMID 20069556)
- the compound results in increased sensory perception of pain, in Foot (PMID 22837009)
- spinasterol inhibits the reaction [the compound results in increased sensory perception of pain], in Foot (PMID 22837009)
- the compound results in increased transmission of nerve impulse, in Jejunum, Mesentery, Neurons (PMID 38458354)
- the compound results in increased transmission of nerve impulse, in Colon, Mesentery, Neurons (PMID 38458354)
- Vincristine inhibits the reaction [the compound results in increased transmission of nerve impulse], in Colon, Mesentery, Neurons (PMID 38458354)
- Vincristine promotes the reaction [the compound results in increased transmission of nerve impulse], in Jejunum, Mesentery, Neurons (PMID 38458354)
- Vincristine promotes the reaction [the compound results in increased transmission of nerve impulse], in Colon, Mesentery, Neurons (PMID 38458354)
- the compound results in increased vasoconstriction, in Arterioles, Myocytes, Smooth Muscle (PMID 21451044)
- the compound results in increased vasodilation, in Meningeal Arteries (PMID 17059436)
- olcegepant inhibits the reaction [the compound results in increased vasodilation], in Meningeal Arteries (PMID 17059436)

Compound: Capsaicin (MeSH D002211)
